Organism: Homo sapiens

## Subunits
NADH dehydrogenase [ubiquinone] 1 alpha subcomplex subunit 11 (NDUFA11, UniProt Q86Y39). Accessory subunit of the mitochondrial membrane respiratory chain NADH dehydrogenase (Complex I), that is believed not to be involved in catalysis. Complex I functions in the transfer of electrons from NADH to the respiratory chain. The immediate electron acceptor for the enzyme is believed to be ubiquinone
NADH dehydrogenase [ubiquinone] 1 alpha subcomplex subunit 12 (NDUFA12, UniProt Q9UI09). Accessory subunit of the mitochondrial membrane respiratory chain NADH dehydrogenase (Complex I), that is believed not to be involved in catalysis. Complex I functions in the transfer of electrons from NADH to the respiratory chain. The immediate electron acceptor for the enzyme is believed to be ubiquinone
NADH dehydrogenase [ubiquinone] 1 alpha subcomplex subunit 13 (NDUFA13, UniProt Q9P0J0). Accessory subunit of the mitochondrial membrane respiratory chain NADH dehydrogenase (Complex I), that is believed not to be involved in catalysis. Complex I functions in the transfer of electrons from NADH to the respiratory chain. The immediate electron acceptor for the enzyme is believed to be ubiquinone. Involved in the interferon/all-trans-retinoic acid (IFN/RA) induced cell death. This apoptotic activity is inhibited by interaction with viral IRF1. Prevents the transactivation of STAT3 target genes. May play a role in CARD15-mediated innate mucosal responses and serve to regulate intestinal epithelial cell responses to microbes
NADH dehydrogenase [ubiquinone] 1 alpha subcomplex subunit 2 (NDUFA2, UniProt O43678). Accessory subunit of the mitochondrial membrane respiratory chain NADH dehydrogenase (Complex I), that is believed not to be involved in catalysis. Complex I functions in the transfer of electrons from NADH to the respiratory chain. The immediate electron acceptor for the enzyme is believed to be ubiquinone
NADH dehydrogenase [ubiquinone] 1 alpha subcomplex subunit 5 (NDUFA5, UniProt Q16718). Accessory subunit of the mitochondrial membrane respiratory chain NADH dehydrogenase (Complex I), that is believed not to be involved in catalysis. Complex I functions in the transfer of electrons from NADH to the respiratory chain. The immediate electron acceptor for the enzyme is believed to be ubiquinone
NADH dehydrogenase [ubiquinone] 1 alpha subcomplex subunit 7 (NDUFA7, UniProt O95182). Accessory subunit of the mitochondrial membrane respiratory chain NADH dehydrogenase (Complex I), that is believed not to be involved in catalysis. Complex I functions in the transfer of electrons from NADH to the respiratory chain. The immediate electron acceptor for the enzyme is believed to be ubiquinone
NADH-ubiquinone oxidoreductase 75 kDa subunit, mitochondrial (NDUFS1, UniProt P28331), EC 1.6.5.3; 1.6.99.3. Core subunit of the mitochondrial membrane respiratory chain NADH dehydrogenase (Complex I) that is believed to belong to the minimal assembly required for catalysis. Complex I functions in the transfer of electrons from NADH to the respiratory chain. The immediate electron acceptor for the enzyme is believed to be ubiquinone (By similarity). This is the largest subunit of complex I and it is a component of the iron-sulfur (IP) fragment of the enzyme. It may form part of the active site crevice where NADH is oxidized.
NADH dehydrogenase [ubiquinone] iron-sulfur protein 2, mitochondrial (NDUFS2, UniProt O75306), EC 1.6.5.3; 1.6.99.3. Core subunit of the mitochondrial membrane respiratory chain NADH dehydrogenase (Complex I) that is believed to belong to the minimal assembly required for catalysis. Complex I functions in the transfer of electrons from NADH to the respiratory chain. The immediate electron acceptor for the enzyme is believed to be ubiquinone (By similarity).
NADH dehydrogenase [ubiquinone] iron-sulfur protein 3, mitochondrial (NDUFS3, UniProt O75489), EC 1.6.5.3; 1.6.99.3. Core subunit of the mitochondrial membrane respiratory chain NADH dehydrogenase (Complex I) that is believed to belong to the minimal assembly required for catalysis. Complex I functions in the transfer of electrons from NADH to the respiratory chain. The immediate electron acceptor for the enzyme is believed to be ubiquinone (By similarity).
NADH dehydrogenase [ubiquinone] iron-sulfur protein 4, mitochondrial (NDUFS4, UniProt O43181). Accessory subunit of the mitochondrial membrane respiratory chain NADH dehydrogenase (Complex I), that is believed not to be involved in catalysis. Complex I functions in the transfer of electrons from NADH to the respiratory chain. The immediate electron acceptor for the enzyme is believed to be ubiquinone
NADH dehydrogenase [ubiquinone] iron-sulfur protein 6, mitochondrial (NDUFS6, UniProt O75380). Accessory subunit of the mitochondrial membrane respiratory chain NADH dehydrogenase (Complex I), that is believed not to be involved in catalysis. Complex I functions in the transfer of electrons from NADH to the respiratory chain. The immediate electron acceptor for the enzyme is believed to be ubiquinone
NADH dehydrogenase [ubiquinone] iron-sulfur protein 7, mitochondrial (NDUFS7, UniProt O75251), EC 1.6.5.3; 1.6.99.3. Core subunit of the mitochondrial membrane respiratory chain NADH dehydrogenase (Complex I) that is believed to belong to the minimal assembly required for catalysis. Complex I functions in the transfer of electrons from NADH to the respiratory chain. The immediate electron acceptor for the enzyme is believed to be ubiquinone (By similarity).
NADH dehydrogenase [ubiquinone] iron-sulfur protein 8, mitochondrial (NDUFS8, UniProt O00217), EC 1.6.5.3; 1.6.99.3. Core subunit of the mitochondrial membrane respiratory chain NADH dehydrogenase (Complex I) that is believed to belong to the minimal assembly required for catalysis. Complex I functions in the transfer of electrons from NADH to the respiratory chain. The immediate electron acceptor for the enzyme is believed to be ubiquinone (By similarity). May donate electrons to ubiquinone.
NADH dehydrogenase [ubiquinone] flavoprotein 1, mitochondrial (NDUFV1, UniProt P49821), EC 1.6.5.3; 1.6.99.3. Core subunit of the mitochondrial membrane respiratory chain NADH dehydrogenase (Complex I) that is believed to belong to the minimal assembly required for catalysis. Complex I functions in the transfer of electrons from NADH to the respiratory chain. The immediate electron acceptor for the enzyme is believed to be ubiquinone (By similarity).
NADH dehydrogenase [ubiquinone] flavoprotein 2, mitochondrial (NDUFV2, UniProt P19404), EC 1.6.5.3; 1.6.99.3. Core subunit of the mitochondrial membrane respiratory chain NADH dehydrogenase (Complex I) that is believed to belong to the minimal assembly required for catalysis. Complex I functions in the transfer of electrons from NADH to the respiratory chain. The immediate electron acceptor for the enzyme is believed to be ubiquinone (By similarity).
NADH dehydrogenase [ubiquinone] flavoprotein 3, mitochondrial (NDUFV3, UniProt P56181). Accessory subunit of the mitochondrial membrane respiratory chain NADH dehydrogenase (Complex I), that is believed not to be involved in catalysis. Complex I functions in the transfer of electrons from NADH to the respiratory chain. The immediate electron acceptor for the enzyme is believed to be ubiquinone

Enzyme or complex: Respiratory chain complex I (lambda subunit) mitochondrial